Gold Nanomaterials and Bone/Cartilage Tissue Engineering: Biomedical Applications and Molecular Mechanisms
Gold Nanomaterials and Bone/Cartilage Tissue Engineering: Biomedical Applications and Molecular Mechanisms. Yifeng Shi, et al. Front Chem. 2021;9:724188. PMC8299113, F1

The function and molecular mechanism of AuNPs in cells. (A) Schematic diagram of the possible molecular pathways affected by the osteogenic effects of AuNPs. AuNPs activate integrin and Wnt signaling pathway extracellularly or enter cells through endocytosis and transcelluar pathway. AuNPs up-regulate Runx-2, BMP-2, ALP, Col-1, OCN, BSP and reduce PPARγ to enhance osteogenic differentiation via ERK/MAPK, P38/MAPK, Wnt/β-catenin signaling pathways and autophagy in osteogenesis-related cells. JNK/MAPK signaling pathway has been not reported so far. (B) Schematic representation of AuNPs disturbing the formation and function of osteoclasts. AuNPs inhibit ROS in BMMs, the fusion of pre-osteoclast cells or the function of V-ATPase in osteoclasts.

Candidate Homo sapiens genes, from OCR of the figure and alias matching: RUNX2, BMP2, CTNNB1
Candidate Mus musculus genes, from OCR of the figure and alias matching: Runx2, alp, Bsp, Ctnnb1
